Organism: Bacillus subtilis 168
Source: SubtiWiki functional category

Genes and their functions:
- aapA (BSU_27090): amino acid uptake
   product: amino acid permease
- aimA (BSU_02120): low affinity uptake of serine, glutamate, asparagine, glycine, alanine, and beta-alanine
   product: amino acid importer A
   reaction: uptake of serine [PMID 32743959], glutamate [PMID 33481774], asparagine [PMID 38193659], glycine [PMID 38470260], diaminopropionate [PMID 38470260], alanine [PMID 38470260], and beta-alanine [PMID 38470260] (symport with H+)
   kinetics: KS for glutamate:; - 3.2 mM (at external KCl concentration of 0.1 mM) [PMID 33481774]; - 2.3 mM (at external KCl concentration of 5 mM) [PMID 33481774]
   localization: membrane [PMID 18763711]
- aimB (BSU_02060): uptake of threonine and serine
   product: amino acid permease
   reaction: uptake of threonine and serine [PMID 32743959], (symport with H+); uptake of diaminopropionate [PMID 38470260], (symport with H+)
   localization: cell membrane (according to UniProt)
- alaP (BSU_30530): uptake of D- and L-alanine and of ß-alanine
   product: alanine permease
   reaction: uptake of D- and L-alanine and of ß-alanine [PMID 38470260, 33155333]
   localization: Cell membrane (according to UniProt)
- bcaP (BSU_09460): uptake of branched-chain amino acids, threonine, serine, and asparagine
   product: amino acid transporter
   reaction: high affinity uptake of isoleucine and valine [PMID 25645558], (symport with H+); uptake of threonine [PMID 32743959], (symport with H+); uptake of serine [PMID 32743959], (symport with H+); uptake of asparagine [PMID 38193659], (symport with H+); uptake of diaminopropionic acid [PMID 38470260], (symport with H+)
   localization: cell membrane [PMID 18763711]
- gabP (BSU_06310): utilization of gamma-amino butyric acid
   product: gamma-aminobutyrate permease
   reaction: uptake of gamma-amino butyrate [PMID 24142252]; minor transporter for proline (allows growth with proline in the absence of the major transporters putP and opuE) [PMID 24142252]
   localization: cell membrane (according to UniProt)
- gerAB (BSU_33060): germination response to alanine
   product: alanine sensor of the nutrient-gated gerAA-gerAB-gerAC ion channel
   reaction: the gerAA-gerAB-gerAC ion channel releases ions from the spore core in response to L-alanine to trigger Germination [PMID 37104613]; triggers premature germination in response to morphological defects during sporulation [PMID 28605069]; binding of Li+ to trigger germination [PMID 40013823]
   localization: predicted to be an integral membrane protein with ten membrane-spanning helices [PMID 21378181]; inner spore membrane [PMID 26731423]
- gerBB (BSU_35810): germination
   product: part of the putative nutrient-gated gerBA-gerBB-gerBC ion channel
   reaction: the gerBA-gerBB-gerBC ion channel likely releases ions from the spore core in response to asparagine, glucose, fructose and K+ to trigger Germination, this requires the gerK locus [PMID 37104613]
   localization: spore inner membrane [PMID 21696470]
- gerKB (BSU_03720): germination
   product: part of the putative nutrient-gated gerKA-gerKB-gerKC ion channel
   reaction: the gerKA-gerKB-gerKC ion channel likely releases ions from the spore core in response to asparagine, glucose, fructose and K+ to trigger Germination, this requires the gerB locus [PMID 37104613]
   localization: spore inner membrane [PMID 21696470]
- hutM (BSU_39390): histidine uptake
   product: histidine permease
   localization: cell membrane (according to UniProt)
- rocC (BSU_37760): arginine, ornithine and citrulline uptake
   product: major transporter for arginine
   reaction: uptake of arginine [PMID 38483038]
   localization: cell membrane (according to UniProt)
- rocE (BSU_40330): arginine, ornithine and citrulline uptake
   product: amino acid permease
   localization: cell membrane (according to UniProt),  membrane associated [PMID 18763711]
- steT (BSU_12860): exchange of serine and threonine
   product: serine/ threonine exchanger transporter
   localization: cell membrane (according to UniProt)
- ybgF (BSU_02400): unknown
   localization: cell membrane (according to UniProt)
- ycgH (BSU_03110): unknown
   localization: cell membrane (according to UniProt)
- ydgF (BSU_05620): unknown
   localization: cell membrane (according to UniProt)
- yecA (BSU_06550): unknown
   localization: cell membrane (according to UniProt)
- yfkT (BSU_07760): germination
   product: part of the yfkQ-yfkR-yfkT germinant receptor
   localization: cell membrane (according to UniProt)
- yndE (BSU_17760): germination
   product: part of the yndD-yndE-yndF germinant receptor
   localization: cell membrane (according to UniProt)
- yvbW (BSU_34010): unknown
   product: putative leucine permease
   localization: cell membrane (according to UniProt)
- yveA (BSU_34470): unknown
   product: similar to aspartate/ glutamate transporter
   localization: cell membrane (according to UniProt)
- yvsH (BSU_33330): uptake of lysine
   product: putative lysine transporter
   localization: cell membrane [PMID 18763711]

This is the category APC superfamily

Parent categories: Cellular processes > Transporters > Transporters/ other > Amino acid transporters
